Relations of Homo sapiens LINC01023 in Comparative Toxicogenomics Database, through Pathway Commons

LINC01023 is affected by 17beta-estradiol [PMID 31614463]; Lactic Acid [PMID 30851411]; rotenone [PMID 29955902].